Pathway: Carbohydrate degradation
Organism: Lachnoclostridium phytofermentans (strain ATCC 700394 / DSM 18823 / ISDg) (Clostridium phytofermentans)

Class: Carbohydrate degradation

Member: 5-deoxyribose 1-phosphate isomerase, gene drdI (Cphy_2033), UniProt A9KIE9, EC 5.3.1.-
  5-deoxy-alpha-D-ribose 1-phosphate => 5-deoxy-D-ribulose 1-phosphate [RHEA:61296]
  Function: Catalyzes the isomerization of 5-deoxy-alpha-D-ribose 1-phosphate to 5-deoxy-D-ribulose 1-phosphate, as part of a 5-deoxyribose salvage pathway that recycles this toxic radical SAM enzyme by-product to mainstream metabolites.
  Evidence for the pathway: by sequence model
